Ortholog: glutamyl endopeptidase II
KEGG ortholog K18548
Symbol: sprE
EC: 3.4.21.82

Functional classification
KEGG Orthology (KO) > Brite Hierarchies > Protein families: metabolism > Peptidases and inhibitors
Enzymes > 3. Hydrolases > 3.4  Acting on peptide bonds (peptidases) > 3.4.21  Serine endopeptidases > 3.4.21.82  glutamyl endopeptidase II
Peptidases and inhibitors > Serine peptidases > Family S1: chymotrypsin family

References
Svendsen I et al. The primary structure of the glutamic acid-specific protease of Streptomyces griseus. FEBS Lett 292:165-7 (1991) PMID:1959600
